# LexA regulon

Organism: Aggregatibacter aphrophilus NJ8700
Source: RegPrecise 3
Regulator type: Transcription factor
Regulation mode: repressor
Size: 11 genes in 9 operons
Method: comparative genomics reconstruction; positions are relative to the first gene's start codon

Regulated operons:
- impA. Sites: TACTGTATATAACAACAGTA at -63 (score 5.7); CACTGTACAAAAACACAGTT at -37 (score 5.6). Genes: impA (NT05HA_0999): SOS-response transcriptional repressors (RecA-mediated autopeptidases).
- ruvA-ruvB. Site: AACTGGATATTTATCCAGTT at -66 (score 5.6). Genes: ruvA (NT05HA_1353): Holliday junction DNA helicase RuvA; ruvB (NT05HA_1352): Holliday junction DNA helicase RuvB.
- recN. Site: TACTGTATATTAAAACAGTA at -55 (score 6.1). Genes: recN (NT05HA_1273): DNA repair protein RecN.
- ssb. Site: AACTGTGCAAATATCCAGTT at -110 (score 5.4). Genes: ssb (NT05HA_2209): Single-stranded DNA-binding protein.
- mfd. Site: CACTGTTTTTTTATACAGAC at -86 (score 4.8). Genes: mfd (NT05HA_0196): Transcription-repair coupling factor (superfamily II helicase).
- recA-recX. Site: TACTGTATATTAATACAGTT at -67 (score 6.1). Genes: recA (NT05HA_1941): Recombinase A; recX (NT05HA_1940): Regulatory protein RecX.
- uvrA. Site: AACTGGATATTTGCACAGTT at -79 (score 5.4). Genes: uvrA (NT05HA_2208): Excinuclease ABC subunit A.
- lexA. Sites: TTCTGTATATAATACCAGTC at -50 (score 5.2); TCATGTATATATTAACAGGA at -28 (score 4.9). Genes: lexA (NT05HA_1581): SOS-response repressor and protease LexA (EC 3.4.21.88).
- uvrD. Site: GCCTGTACAAAAAAACAGTA at -36 (score 5.3). Genes: uvrD (NT05HA_1086): ATP-dependent DNA helicase II.

Biological process: SOS response
Effector: DNA damage
Regulator family: LexA
Regulator locus tag: NT05HA_1581
Regulog: LexA - Pasteurellales
